Enzyme: equine arterivirus serine peptidase
EC 3.4.21.114
Class: Hydrolases > Acting on peptide bonds (peptidases) > Serine endopeptidases

## Reaction
- Cleavage of (Glu/Gln)!(Gly/Ser/Ala) in arterivirus replicase translation products ORF1a and ORF1ab

## Comment
- In the equine arterivirus (EAV), the replicase gene is translated into open reading frame 1a (ORF1a) and ORF1ab polyproteins. This enzyme is the main viral proteinase and processes five cleavage sites in the ORF1a protein and three in the ORF1b-encoded part of the ORF1ab protein to yield nonstructural proteins (nsp5-nsp12) [3]. It combines the catalytic system of a chymotrypsin-like serine peptidase (His-Asp-Ser catalytic triad) with the substrate specificity of a 3C-like serine peptidase (Glu or Gln) at the P1 position and a small amino-acid residue (Gly, Ser or Ala) at the P1' position [1]. Cleavage of ORF1ab by this enzyme is essential for viral replication [2]. Belongs in peptidase family S32.

## Orthologs
- Equine arterivirus serine peptidase (Nsp4, K26799)

## History
- EC 3.4.21.114 created 2006

## References
- Snijder EJ et al. The arterivirus nsp4 protease is the prototype of a novel group of chymotrypsin-like enzymes, the 3C-like serine proteases. J Biol Chem 271:4864-71 (1996) PMID:8617757
- van Dinten LC et al. Proteolytic processing of the open reading frame 1b-encoded part of arterivirus replicase is mediated by nsp4 serine protease and Is essential for virus replication. J Virol 73:2027-37 (1999) PMID:9971783
- Barrette-Ng IH et al. Structure of arterivirus nsp4. The smallest chymotrypsin-like proteinase with an alpha/beta C-terminal extension and alternate conformations of the oxyanion hole. J Biol Chem 277:39960-6 (2002) PMID:12163505
